anthocyanidin 3-malylglucoside biosynthesis (acyl-glucose dependent) (MetaCyc pathway; reactions matched in BKMS-react)

1. cyanidin-3-O-beta-D-glucoside + 1-O-malyl-beta-D-glucose = cyanidin 3-O-(6-O-malyl-beta-D-glucoside) + D-glucopyranose
   enzyme:  (EC 2.3.1)
   note: natural substrates
   ids: MetaCyc RXN-14443
2. pelargonidin-3-O-beta-D-glucoside + 1-O-malyl-beta-D-glucose = pelargonidin 3-O-(6-O-malyl-beta-D-glucoside) + D-glucopyranose
   enzyme:  (EC 2.3.1)
   note: natural substrates
   ids: MetaCyc RXN-14444
3. delphinidin-3-O-beta-D-glucoside + 1-O-malyl-beta-D-glucose = delphinidin 3-O-(6-O-malyl-beta-D-glucoside) + D-glucopyranose
   enzyme:  (EC 2.3.1)
   note: natural substrates
   ids: MetaCyc RXN-14445
Gene names in square brackets are Swiss-Prot proteins with that EC number.